Curated chemical-gene interactions, Comparative Toxicogenomics Database
Organism: Rattus norvegicus

The compound results in increased phosphorylation of protein:
- Cftr (PMID 14986129)

Compound: guanylin (MeSH C072685)
